MIBiG BGC0000325: coelichelin

Organism: Streptomyces coelicolor A3(2) (NCBI taxon 100226)
Biosynthetic class: NRPS, Type I
Locus: AL645882.2, positions 510823-533448
Annotation: completeness unknown, quality questionable.

Compounds
- coelichelin: C21H39N7O11, 565.2708 Da; SMILES C[C@@H](O)[C@@H](NC(=O)[C@H](N)CCCN(O)C=O)C(=O)N(O)CCC[C@H](NC(=O)[C@H](N)CCCN(O)C=O)C(O)=O; bioactivity: siderophore; database ids npatlas:NPA09051, pubchem:3247071

Genes, in cluster order
- SCO0489 (CAB53319.1; 70 aa, - strand): conserved hypothetical protein. predicted role: biosynthetic, additional
- SCO0490 (CAB53320.1; 363 aa, + strand): putative esterase. predicted role: biosynthetic, additional; domains PF00561
- SCO0491 (CAB53321.1; 540 aa, - strand): putative ABC transporter transmembrane protein. predicted role: transport
- SCO0492 (CAB53322.1; 3643 aa, - strand): putative peptide synthetase. predicted role: biosynthetic; domain order AMP-binding - PCP - Epimerization - TIGR01720 - Condensation_DCL - AMP-binding - PCP - Epimerization - Condensation_DCL - AMP-binding - PCP
- SCO0493 (CAB53323.1; 601 aa, - strand): putative ABC-transporter transmembrane protein. predicted role: transport
- SCO0494 (CAB53324.1; 350 aa, - strand): putative iron-siderophore binding lipoprotein. predicted role: transport
- SCO0495 (CAB53325.1; 287 aa, - strand): putative iron-siderophore ABC-transporter ATP-binding protein. predicted role: transport
- SCO0496 (CAB53326.1; 368 aa, - strand): putative iron-siderophore permease transmembrane protein. predicted role: transport
- SCO0497 (CAB53327.1; 358 aa, - strand): putative iron-siderophore permease transmembrane protein. predicted role: transport
- SCO0498 (CAB53328.1; 451 aa, - strand): putative peptide monooxygenase. predicted role: biosynthetic; domains Orn_monoox, Pyr_redox_2
- SCO0499 (CAB53329.1; 315 aa, + strand): putative formyltransferase. predicted role: biosynthetic, additional

Assembly line
Modules named Unk have no recorded position, so they may be out of order or listed twice.
Module Unk01 on SCO0492 (NRPS type1): adenylation selecting N5-formyl-N5-hydroxyornithine [Structure-based inference [doi:10.1039/b801016a]]
Module Unk02 on SCO0492 (NRPS type1): adenylation selecting threonine [Structure-based inference [doi:10.1038/nchembio731]]
Module Unk03 on SCO0492 (NRPS type1): adenylation selecting N5-hydroxyornithine [Structure-based inference [doi:10.1111/j.1574-6968.2000.tb09145.x]]

References: PMID 12000953, PMID 8843436, doi:10.1039/b801016a, doi:10.1038/nchembio731, doi:10.1111/j.1574-6968.2000.tb09145.x